Pathway figure: Viral Infections: Negative Regulators of Apoptosis and Oncogenic Factors
Paper: Viral Infections: Negative Regulators of Apoptosis and Oncogenic Factors. A. V. Zamaraev, et al. Biochemistry (Mosc). 2020;85(10):1191-1201. PMC7590567, F1
Automatic matches of the figure's words to Homo sapiens gene names (unchecked): FADD, BID, IK, BAD, BMF, HRK, BIK, MCL1, PTEN, TRADD, TRAF2

Caption: Inhibition of the extrinsic and intrinsic apoptotic pathway and modulation of the cell signaling by viral infection (see explanation in the text). Red arrows indicate viral suppression of the corresponding target, and blue arrows indicate activation of the selected pathway or proteins. Genes associated with the inhibition of apoptotic death are marked in red italics, genes involved in the initiation of apoptosis are indicated with blue italics. (Color version of the figure is available in online version of the article and can be accessed at: https://www.springer.com/journal/10541)
